Organism: Rattus norvegicus
Assembly: Homodimer

Components:
pyridoxal 5'-phosphate (CHEBI:18405), 2 copies
Gad2 (Glutamate decarboxylase 2, UniProt Q05683), 2 copies

EC: 4.1.1.15
Evidence: biological system reconstruction evidence based on orthology evidence used in manual assertion (ECO:0005544)
References: PMID 20636380

Complex: Glutamate decarboxylase 2 complex
Complex Portal accession: CPX-3067
Also called: glutamic acid decarboxylase 2; GAD65 complex; DCE2 complex

An essential enzyme that catalyzes the production of the inhibitory neurotransmitter GABA (gamma-aminobutyric acid, CHEBI:16865) from glutamate (CHEBI:16015) and controls fundamental processes such as neurogenesis, synaptogenesis, movement and tissue development and protection against neural injury. and is used as energy source through GABA shunt. Involved in intermediary metabolism, participating in the GABA shunt, which bypasses two steps of the TCA cycle. Approximately 80% of GAD2 exists in the inactive apo form and is activated to produce extra GABA when required.

Properties: GAD2 is always membrane-anchored.

Gene Ontology: glutamate decarboxylation to succinate (GO:0006540); protein-pyridoxal-5-phosphate linkage (GO:0018352); gamma-aminobutyric acid biosynthetic process (GO:0009449); gamma-aminobutyric acid secretion, neurotransmission (GO:0061534); negative regulation of synaptic transmission, GABAergic (GO:0032229); glutamate decarboxylase complex (GO:1902793); glutamate binding (GO:0016595); neurotransmitter biosynthetic process (GO:0042136)